# Rps6ka1 (ribosomal protein S6 kinase A1)

Organism: Rattus norvegicus
Source: PhosphoSitePlus kinase-substrate dataset
Notation: residue and position, then seven residues on each side, with modifiable residues in lower case

Substrates (14):
- Rps6ka1 (ribosomal protein S6 kinase A1): S380 HQLFRGFsFVATGLM in Pkinase_C (in vivo, human kinase); S221 DHEKKAYsFCGTVEY in Pkinase (in vivo, human kinase); S732 RRVRKLPsTTL____ (in vivo, human kinase)
- Nfkbia (NFKB inhibitor alpha): S32 LVDDRHDsGLDsMKD (in vitro); S36 RHDsGLDsMKDEDyE (in vitro)
- L1cam (L1 cell adhesion molecule): S1154 RSKGGKysVKDKEDT in Bravo_FIGEY (in vitro)
- Creb1 (cAMP responsive element binding protein 1): S133 EILsRRPsYRkILND in pKID (in vitro)
- Dlc1 (DLC1 Rho GTPase activating protein): S330 VTRTRSLsTCNKRVG (in vitro, human kinase)
- Kcnd3 (potassium voltage-gated channel subfamily D member 3): S535 YPSTRSPsLSSHSGL in DUF3399 (in vivo and in vitro, human kinase); S569 LPATRLRsMQELSTI (in vivo and in vitro, human kinase)
- Fos (Fos proto-oncogene, AP-1 transcription factor subunit): S362 AAAHRKGsSSNEPSS (in vivo)
- Cebpb (CCAAT/enhancer binding protein beta): S105 AKPSKKPsDYGyVsL (in vitro)
- Slc9a1 (solute carrier family 9 member A1): S707 MsRARIGsDPLAYEP (in vivo)
- Nfkbib (NFKB inhibitor beta): S23 WCDsGLGsLGPDAAA (in vivo and in vitro); S19 DADEWCDsGLGsLGP (in vivo and in vitro)
- Nos1 (nitric oxide synthase 1): S847 SYKVRFNsVSSYSDS in Flavodoxin_1 (in vivo and in vitro)
- Bsn (bassoon (presynaptic cytomatrix protein)): S2845 KTLQRSLsDPKPLSP (in vitro)
- Tsc2 (TSC complex subunit 2): T1466 GLRPRGYtISDSAPS (in vitro, human kinase); S939 KFRARSTsLNERPKS (in vitro, human kinase)
- Mybpc3 (myosin binding protein C3): S288 AGTGRRtsDSHEDAG (in vivo, mouse kinase)
